5-PP-InsP5 (cpd08361) in ModelSEED biochemistry

formula C6H6O27P7, charge -13, mass 733.0; SMILES O=P([O-])([O-])O[C@H]1[C@@H](OP(=O)([O-])[O-])[C@H](OP(=O)([O-])[O-])[C@@H](OP(=O)([O-])OP(=O)([O-])[O-])[C@H](OP(=O)([O-])[O-])[C@H]1OP(=O)([O-])[O-]; InChIKey UPHPWXPNZIOZJL-KXXVROSKSA-A

Synonyms: (1r,2R,3S,4s,5R,6S)-2,3,4,5,6-pentakis(phosphonooxy)cyclohexyl trihydrogen diphosphate; 1,2,3,4,6-pentakis-O-phosphonato-1D-myo-inositol 5-diphosphate; 1D-myoinositol 5-diphosphate 1,2,3,4,6-pentakisphosphate; 1D-myo-Inositol 5-diphosphate 1,2,3,4,6-pentakisphosphate; 1D-myo-Inositol 5-diphosphate pentakisphosphate; 5-Diphosphoinositol pentakisphosphate; 5-diphospho-1D-myo-inositol 1,2,3,4,6-pentakisphosphate; 5-diphospho-1D-myo-inositol pentakisphosphate

KEGG C11526, C18057; MetaCyc 5-DIPHOSPHO-1D-MYO-INOSITOL-12346P; ChEBI 58628; BiGG ppmi12346p

Formed in:
- ATP + Phytate <=> ADP + 5-PP-InsP5 (rxn13385, EC 2.7.4.21)
- H2O + 1,5-bisdiphosphoinositol-1D-myo-inositol (2,3,4,6)tetrakisphosphate => Phosphate + 2 H+ + 5-PP-InsP5 (rxn21268, EC 3.6.1.52)
Consumed in:
- H2O + 5-PP-InsP5 => Phosphate + H+ + Phytate (rxn04030, EC 3.6.1.52)
- ATP + H+ + 5-PP-InsP5 <=> ADP + 1,5-bisdiphosphoinositol-1D-myo-inositol (2,3,4,6)tetrakisphosphate (rxn17703, EC 2.7.4.24)
- ATP + H+ + 5-PP-InsP5 <=> ADP + 3,5-bisdiphosphoinositol-1D-myo-inositol (2,3,4,6)tetrakisphosphate (rxn21279, EC 2.7.4.24)
- ATP + 2 H+ + 5-PP-InsP5 <=> ADP + Bisdiphospho-myo-inositol-polyphosphates (rxn38852, EC 2.7.4.24)
- 5-PP-InsP5 + O-phospho-L-seryl-[protein] <=> Phytate + O-diphospho-L-seryl-[protein] (rxn55604)